(GlcNAc)2(Man)3(PP-Dol)1 (cpd21502) in ModelSEED biochemistry

KEGG G00005

Formed in:
- GDP-mannose + (GlcNAc)2(Man)2(PP-Dol)1 <=> GDP + (GlcNAc)2(Man)3(PP-Dol)1 (rxn39666)
Consumed in:
- GDP-mannose + (GlcNAc)2(Man)3(PP-Dol)1 <=> GDP + (GlcNAc)2(Man)4(PP-Dol)1 (rxn39611)